RHEA:63536: bradykinin(1-8) + H2O = bradykinin(1-7) + L-phenylalanine

Left side:
- bradykinin(1-8) [[des-Arg9]-bradykinin(1+)]: CHEBI:133069; formula C44H62N11O10, charge 1; SMILES NC(=[NH2+])NCCC[C@H]([NH3+])C(=O)N1CCC[C@H]1C(=O)N1CCC[C@H]1C(=O)NCC(=O)N[C@@H](Cc1ccccc1)C(=O)N[C@@H](CO)C(=O)N1CCC[C@H]1C(=O)N[C@@H](Cc1ccccc1)C(=O)[O-]
- H2O [water]: CHEBI:15377; formula H2O, charge 0; SMILES O
Right side:
- bradykinin(1-7) [[des-Phe8, des-Arg9]-bradykinin(1+)]: CHEBI:147352; formula C35H53N10O9, charge 1; SMILES NC(=[NH2+])NCCC[C@H]([NH3+])C(=O)N1CCC[C@H]1C(=O)N1CCC[C@H]1C(=O)NCC(=O)N[C@@H](Cc1ccccc1)C(=O)N[C@@H](CO)C(=O)N1CCC[C@H]1C(=O)[O-]
- L-phenylalanine [L-phenylalanine zwitterion]: CHEBI:58095; formula C9H11NO2, charge 0; SMILES [NH3+][C@@H](Cc1ccccc1)C(=O)[O-]
Reaction SMILES (left to right): NC(=[NH2+])NCCC[C@H]([NH3+])C(=O)N1CCC[C@H]1C(=O)N1CCC[C@H]1C(=O)NCC(=O)N[C@@H](CC1=CC=CC=C1)C(=O)N[C@@H](CO)C(=O)N1CCC[C@H]1C(=O)N[C@@H](CC1=CC=CC=C1)C(=O)[O-].[H]O[H]>>NC(=[NH2+])NCCC[C@H]([NH3+])C(=O)N1CCC[C@H]1C(=O)N1CCC[C@H]1C(=O)NCC(=O)N[C@@H](CC1=CC=CC=C1)C(=O)N[C@@H](CO)C(=O)N1CCC[C@H]1C(=O)[O-].[NH3+][C@@H](CC1=CC=CC=C1)C(=O)[O-]
Status: approved, chemically balanced.

Enzymes curated in Swiss-Prot (6 proteins, 6 organisms):
- Homo sapiens (Human): ACE2, Angiotensin-converting enzyme 2 (Q9BYF1; physiological direction left-to-right; experimental; PMID:10969042, PMID:11815627)
- Bos taurus (Bovine): ACE2, Angiotensin-converting enzyme 2 (Q58DD0; physiological direction left-to-right; by similarity)
- Felis catus (Cat) (Felis silvestris catus): ACE2, Angiotensin-converting enzyme 2 (Q56H28; physiological direction left-to-right; by similarity)
- Mus musculus (Mouse): Ace2, Angiotensin-converting enzyme 2 (Q8R0I0; physiological direction left-to-right; by similarity)
- Pongo abelii (Sumatran orangutan) (Pongo pygmaeus abelii): ACE2, Angiotensin-converting enzyme 2 (Q5RFN1; physiological direction left-to-right; by similarity)
- Rattus norvegicus (Rat): Ace2, Angiotensin-converting enzyme 2 (Q5EGZ1; physiological direction left-to-right; by similarity)

Literature: PMID:11815627, PMID:10969042
